L-asparagine permease (ansP, b1453, UniProt P77610); also called L-asparagine transport protein

Organism: Escherichia coli K-12 MG1655
Location: Cell inner membrane; Multi-pass membrane protein
General function: Involved in transport
Specific function: Specific function unknown

Metabolites:
Hydrogen ion; L-Asparagine

Gene Ontology:
Component: cell part; integral to membrane; intrinsic to membrane; membrane; membrane part
Function: active transmembrane transporter activity; amine transmembrane transporter activity; amino acid transmembrane transporter activity; transmembrane transporter activity; transporter activity
Process: amine transport; amino acid transport; establishment of localization; transmembrane transport; transport

References:
PMID 9097039, PMID 9278503, PMID 15919996, PMID 16738553